1-bromopropane
Rattus norvegicus, Comparative Toxicogenomics Database, MeSH C118559

1-bromopropane results in increased expression of protein:
- Anp32a, Gsta3, Gstp1, Hspa5, Hspd1, Phgdh, Ran, Tpi1 (PMID 21925529)
- Arg1, Nos2, Rbfox3 (PMID 30247689)
- Cybb (PMID 27452781)

1-bromopropane results in decreased expression of mRNA:
- Drd1, Drd2, Gabra1, Htr1a, Htr2a (PMID 19576243)
- Cat, Nfe2l2, Sod1, Sod2 (PMID 27452781)
- Bdnf, Nr3c1 (PMID 23266320)
- Bcl2l1 (PMID 16815550)

1-bromopropane results in decreased expression of protein:
- Abat, Atp5pd, Ckb, Ckmt1, Ech1, Gda, Hnrnph1, Park7, Pmpcb, Psma1, Tpi1 (PMID 21925529)

1-bromopropane results in increased expression of mRNA:
- Gabrg2, Htr2c (PMID 19576243)
- Gria1, Scn1a (PMID 32715571)
- Cybb (PMID 27452781)

1-bromopropane results in increased cleavage of protein:
- Casp3 (PMID 30247689)

1-bromopropane results in increased expression of:
- Cyp2e1 (PMID 30247689)

1-bromopropane results in decreased activity of protein:
- Gsr (PMID 23395825)

1-bromopropane affects the expression of mRNA:
- Htr3a (PMID 19576243)

Interactions in context:
- allyl sulfide inhibits the reaction [1-bromopropane results in increased expression of ARG1 protein] (PMID 30247689)
- allyl sulfide inhibits the reaction [1-bromopropane results in increased expression of CYP2E1] (PMID 30247689)
- allyl sulfide inhibits the reaction [1-bromopropane results in increased expression of NOS2 protein] (PMID 30247689)
- allyl sulfide inhibits the reaction [1-bromopropane results in increased expression of RBFOX3 protein] (PMID 30247689)
- 1-bromopropane results in increased phosphorylation of and results in increased activity of RELA protein (PMID 30247689)
- allyl sulfide inhibits the reaction [1-bromopropane results in increased phosphorylation of and results in increased activity of RELA protein] (PMID 30247689)

Effects on cell and tissue processes:
- 1-bromopropane results in increased activation of cysteine-type endopeptidase activity involved in apoptotic process, in Motor Cortex (PMID 30247689)
- allyl sulfide inhibits the reaction [1-bromopropane results in increased activation of cysteine-type endopeptidase activity involved in apoptotic process], in Motor Cortex (PMID 30247689)
- 1-bromopropane affects excitatory postsynaptic potential, in Hippocampus (PMID 32715571)
- 1-bromopropane results in decreased glutathione biosynthetic process, in Aorta (PMID 27452781)
- 1-bromopropane results in decreased lipid catabolic process, in Aorta (PMID 27452781)
- 1-bromopropane results in decreased motor behavior (PMID 30247689)
- allyl sulfide inhibits the reaction [1-bromopropane results in decreased motor behavior] (PMID 30247689)
- 1-bromopropane results in increased positive regulation of blood pressure, in Cardiovascular System (PMID 27452781)
- 1-bromopropane results in increased positive regulation of microglial cell activation, in Motor Cortex, Microglia (PMID 30247689)
- allyl sulfide inhibits the reaction [1-bromopropane results in increased positive regulation of microglial cell activation], in Motor Cortex, Microglia (PMID 30247689)
- 1-bromopropane results in increased positive regulation of motor neuron apoptotic process, in Motor Cortex (PMID 30247689)
- allyl sulfide inhibits the reaction [1-bromopropane results in increased positive regulation of motor neuron apoptotic process], in Motor Cortex (PMID 30247689)
- 1-bromopropane results in increased protein modification process, in Aorta (PMID 27452781)
